Reaction: parathion,NADPH---hemoprotein reductase:oxygen oxidoreductase (paraoxon-forming)
KEGG reaction R05259

[Equation]
Parathion + [Reduced NADPH---hemoprotein reductase] + Oxygen <=> Paraoxon + [Oxidized NADPH---hemoprotein reductase] + Sulfur + H2O

[Compounds]
  H2O (C00001, H2O)
  Oxygen (C00007, O2)
  Sulfur (C00087, S)
  [Reduced NADPH---hemoprotein reductase] (C03024)
  [Oxidized NADPH---hemoprotein reductase] (C03161)
  Parathion (C06604, C10H14NO5PS)
  Paraoxon (C06606, C10H14NO6P)

[Substrate-product pairs]
  Parathion / Paraoxon (RC01311)

[Pathways]
  Aminobenzoate degradation (map00627)
  Microbial metabolism in diverse environments (map01120)

[Enzymes]
  unspecific monooxygenase (EC 1.14.14.1)

[Orthologs]
  cytochrome P450 / NADPH-cytochrome P450 reductase (cypD_E, CYP102A, K14338)

[Comment]
  The product sulfur is reactive (e.g. forming hydrodisulfide with cysteine residue)
